MNXR181823: aldehyde dehydrogenase [NAD(P)+]

Reaction: 4,9-dimethyldodeca-2,4,6,8,10-pentaenedial (MNXM3179) + NADP(+) (MNXM5) + H2O (WATER) = (2S)-hydroxytetradecanoate (MNXM35179) + NADPH (MNXM738702)
Not balanced or not checked.
Compounds:
- 4,9-dimethyldodeca-2,4,6,8,10-pentaenedial (MNXM3179; chebi:53171), C14H16O2, charge 0, SMILES CC(/C=C/C=O)=C\C=C\C=C(C)\C=C\C=O
- NADP(+) (MNXM5; chebi:58349), C21H25N7O17P3, charge -3, SMILES NC(=O)C1=CC=C[N+]([C@@H]2O[C@H](COP(=O)([O-])OP(=O)([O-])OC[C@H]3O[C@@H](N4C=NC5=C4N=CN=C5N)[C@H](OP(=O)([O-])[O-])[C@@H]3O)[C@@H](O)[C@H]2O)=C1
- H2O (WATER; mnx:WATER), H2O, charge 0, SMILES [H]O[H]
- (2S)-hydroxytetradecanoate (MNXM35179; chebi:85637), C14H27O3, charge -1, SMILES CCCCCCCCCCCC[C@H](O)C(=O)[O-]
- NADPH (MNXM738702; chebi:57783), C21H26N7O17P3, charge -4, SMILES NC(=O)C1=CN([C@@H]2O[C@H](COP(=O)([O-])OP(=O)([O-])OC[C@H]3O[C@@H](N4C=NC5=C4N=CN=C5N)[C@H](OP(=O)([O-])[O-])[C@@H]3O)[C@@H](O)[C@H]2O)C=CC1
EC numbers: 1.2.1.5 (aldehyde dehydrogenase [NAD(P)(+)])

The same reaction in each source database:
- ModelSEED rxn36508 (aldehyde dehydrogenase [NAD(P)+]; ALDEHYDE-DEHYDROGENASE-NADORNOP+-RXN.c.metaexp.CPD-7202_CPD-8471_NADP_NADPH; ALDH; aldehyde:NAD(P)+ oxidoreductase): H2O + NADP + 10 H+ + 4,9-dimethyldodeca-2,4,6,8,10-pentaene-1,12-dial = NADPH + 2S-Hydroxytetradecanoate
